Caption: Catabolic pathway for leucylproline degradation, enzyme activities are 1: peptidase enzyme; 2: PRODH proline dehydrogenase []; 3: non-enzymatic; 4: P5 CDH L-glutamate γ-semialdehyde dehydrogenase []; 5: aspartate aminotransferase []; 6: aspartate ammonia-lyase []; 7: 2-oxoglutarate aminotransferase []; 8: 4-methyl-2-oxopentanoate dehydrogenase; 9: isovaleryl-CoA:FAD oxidoreductase, isovaleryl-CoA dehydrogenase; 10: 3-methylcrotonyl-CoA carboxylase; 11: 3-methylglutaconyl-CoA hydratase; 12: hydroxymethylglutaryl-CoA lyase; 13: 3-oxoacid CoA-transferase; 14: acetyl-CoA C-acetyltransferase [].
Paper: Insight into the Metabolic Profiles of Pb(II) Removing Microorganisms. Carla Cilliers, et al. Molecules. 2021 Jul;26(13):4008. PMC8271443, F8
Pathway figure: Insight into the Metabolic Profiles of Pb(II) Removing Microorganisms
